ZYX (Homo sapiens): relations recorded in Comparative Toxicogenomics Database
Gene-to-gene relations here were derived automatically, often by joining two papers through a shared chemical. They need not mean that one gene acts on the other.

ZYX has its expression controlled by FGF2 [PMID 37664457]; PIK3CA [PMID 20453058]; TGFB1 [PMID 20864298].
ZYX has its state changed by AQP7 [PMID 11972053, 32406909]; AQP9 [PMID 11972053, 19341753, 32406909]; AS3MT [PMID 28537708, 32406909]; CTSL [PMID 23968587, 32406909]; GSTO1 [PMID 16930657, 32406909]; PNP [PMID 12928150, 19248796, 32406909]; SLCO1B1 [PMID 16479312, 32406909].
ZYX is affected by (-)-epigallocatechin 3-gallate [PMID 31195006]; 17beta-estradiol [PMID 23019147, 31614463]; 2-amino-14,16-dimethyloctadecan-3-ol [PMID 32044396]; 2-methylcholine [PMID 21179406]; 4,4'-sulfonyldiphenol [PMID 34186270]; Bisphenol B [PMID 34186270]; FR900359 [PMID 37730182]; N(alpha)-methyl-L-tryptophan [PMID 31054353]; Resveratrol [PMID 23557933]; Selenium [PMID 19244175]; Silver [PMID 28959546]; Vitamin E [PMID 19244175]; Zinc deficiency [PMID 22171008]; aflatoxin B1 [PMID 20106945, 27153756, 30157460]; all-trans-retinoic acid [PMID 23724009]; arsenite(3-) [PMID 32406909]; artenimol; atrazine [PMID 22378314, 31315571]; bisphenol A [PMID 30903817, 34186270]; bisphenol F [PMID 34186270]; butan-1-ol [PMID 29432896]; cadmium dichloride [PMID 26472689]; caffeine [PMID 35688186]; calcitriol [PMID 21592394]; carmustine [PMID 15980968].
ZYX is affected by cisplatin [PMID 27392435, 27594783]; cobalt dichloride [PMID 19320972, 19376846]; coumarin [PMID 35688186]; coumestrol [PMID 19167446]; cyclosporin A [PMID 25562108]; dicrotophos [PMID 28302478]; doxorubicin [PMID 29385562, 29803840]; gold molecular entity [PMID 34973136]; hydrogen peroxide [PMID 12419474, 23410634, 32949572]; isobutanol [PMID 29432896]; ivermectin [PMID 32959892]; leflunomide [PMID 28988120]; menadione [PMID 23410634]; methotrexate [PMID 21678067]; methylarsonous acid [PMID 23487506]; nickel atom [PMID 24768652, 25583101]; nickel subsulfide [PMID 12760830]; rotenone [PMID 29955902]; sodium dichromate [PMID 12760830]; temozolomide [PMID 31758290]; tert-butyl hydroperoxide [PMID 12419474, 23410634]; testosterone [PMID 21592394]; thapsigargin [PMID 22378314]; tris(2-butoxyethyl) phosphate [PMID 29024780]; tunicamycin [PMID 22378314].
ZYX is affected by valproic acid [PMID 25979313, 29154799].
ZYX is in a complex with G3BP1.